One subsystem of OptFlux repository model iMA871, a genome-scale metabolic model of an organism that the file does not name: 7 reactions and 9 genes.

- H2O_H2O + Propionaldehyde + NAD(+)_C21H27N7O14P2 <-> Propionate_C3H6O2 + NADH_C21H29N7O14P2 in the cytoplasm. Aldehyde dehydrogenase (NAD+) (EC 1.2.1.3), encoded by ((((g57028 or g55742) or g37719) or g57243) or g40734) or g187856.
- Propionate_C3H6O2 + ATP_C10H16N5O13P3 + Coenzyme A_C21H36N7O16P3S <-> Propionyl-CoA_C24H40N7O17P3S + AMP_C10H14N5O7P + Pyrophosphate_H4O7P2 in the cytoplasm. Propanoate:CoA ligase (AMP-forming) (EC 6.2.1.17), no gene assigned.
- H2O_H2O + Oxaloacetate_C4H4O5 + Propionyl-CoA_C24H40N7O17P3S <-> Coenzyme A_C21H36N7O16P3S + 2-methyl citrate in the mitochondria. 2-Methylcitrate synthase (EC 2.3.3.5), encoded by g48684.
- 2-methyl citrate <-> H2O_H2O + 2-methyl aconitate in the mitochondria. 2-methylcitrate hydrolyase (EC 4.2.1.79), encoded by g53423.
- H2O_H2O + 2-methyl aconitate <-> 2-methyl isocitrate in the mitochondria. 2-methylisocitrate dehydratase (EC 4.2.1.99), no gene assigned.
- 2-methyl isocitrate <-> Succinate_C4H6O4 + Pyruvate_C3H4O3 in the mitochondria. 2-methylisocitrate lyase (EC 4.1.3.30), encoded by g42171.
- Coenzyme A_C21H36N7O16P3S + ATP_C10H16N5O13P3 + Propionate_C3H6O2 <-> Pyrophosphate_H4O7P2 + Propionyl-CoA_C24H40N7O17P3S + AMP_C10H14N5O7P in the mitochondria. Propanoate:CoA ligase (AMP-forming) (EC 6.2.1.17), no gene assigned.

Subsystem: Methylcitrate pathway